Tetrahydrofolate interconversion in Prochlorococcus marinus (strain MIT 9301)

Class: One-carbon metabolism

Member: Bifunctional protein FolD, gene folD (P9301_11751), UniProt A3PDH3, EC 1.5.1.5, 3.5.4.9
  (6R)-5,10-methylene-5,6,7,8-tetrahydrofolate + NADP(+) = (6R)-5,10-methenyltetrahydrofolate + NADPH [RHEA:22812]
  (6R)-5,10-methenyltetrahydrofolate + H2O = (6R)-10-formyltetrahydrofolate + H(+) [RHEA:23700]
  Function: Catalyzes the oxidation of 5,10-methylenetetrahydrofolate to 5,10-methenyltetrahydrofolate and then the hydrolysis of 5,10-methenyltetrahydrofolate to 10-formyltetrahydrofolate.
  Evidence for the pathway: by sequence model
Member: Serine hydroxymethyltransferase, gene glyA (P9301_02811), UniProt A3PAX9, EC 2.1.2.1
  (6R)-5,10-methylene-5,6,7,8-tetrahydrofolate + glycine + H2O = (6S)-5,6,7,8-tetrahydrofolate + L-serine [RHEA:15481]
  Cofactors: pyridoxal 5'-phosphate
  Location: Cytoplasm
  Function: Catalyzes the reversible interconversion of serine and glycine with tetrahydrofolate (THF) serving as the one-carbon carrier. This reaction serves as the major source of one-carbon groups required for the biosynthesis of purines, thymidylate, methionine, and other important biomolecules. Also exhibits THF-independent aldolase activity toward beta-hydroxyamino acids, producing glycine and aldehydes, via a retro-aldol mechanism.
  Evidence for the pathway: by sequence model
